Target: hsa-miR-182*
Organism: Homo sapiens
Identifier: MIMAT0000260

Regulation collected from pathway and interaction resources:
1. CTNNB1 (Catenin beta-1) induces transcription of hsa-miR-182* [TransmiR; PMID 23333633, 24335145, 25755709, 25813403]
2. HIF1A (Hypoxia-inducible factor 1-alpha) induces transcription of hsa-miR-182* [TransmiR; PMID 26205124, 26309161]
3. RELA (Transcription factor p65) induces transcription of hsa-miR-182* [TransmiR; PMID 25906011, 28122586]
4. SOX2 (Transcription factor SOX-2) induces transcription of hsa-miR-182* [TransmiR; PMID 25156079, 27226706]
5. STAT3 (Signal transducer and activator of transcription 3) induces transcription of hsa-miR-182* [TransmiR; PMID 25873390, 27246830]
6. ZEB1 (Zinc finger E-box-binding homeobox 1) activates (majority of sources) or inhibits hsa-miR-182* [TransmiR; PMID 24277930, 25394902]
7. AR (Androgen receptor) induces transcription of hsa-miR-182* [TransmiR; PMID 27109471]
8. CDKN1A (Cyclin-dependent kinase inhibitor 1) regulates transcription of hsa-miR-182* [TransmiR; PMID 24277930]
9. CEBPA (CCAAT/enhancer-binding protein alpha) represses transcription of hsa-miR-182* [TransmiR; PMID 28663557]
10. DDX5 (Probable ATP-dependent RNA helicase DDX5) induces transcription of hsa-miR-182* [TransmiR; PMID 22086602]
11. ETS1 (Protein C-ets-1) represses transcription of hsa-miR-182* [TransmiR; PMID 24080728]
12. HDAC2 (Histone deacetylase 2) represses transcription of hsa-miR-182* [TransmiR; PMID 23625969]
13. HNF4A (Hepatocyte nuclear factor 4-alpha) induces transcription of hsa-miR-182* [TransmiR; PMID 24335145]
14. HSF2 (Heat shock factor protein 2) induces transcription of hsa-miR-182* [TransmiR; PMID 25394902]
15. IL2 (Interleukin-2) induces transcription of hsa-miR-182* [TransmiR; PMID 20935646]
16. KLF3 (Krueppel-like factor 3) represses transcription of hsa-miR-182* [TransmiR; PMID 26314219]
17. KLF4 (Krueppel-like factor 4) induces transcription of hsa-miR-182* [TransmiR; PMID 28412746]
18. LEF1 (Lymphoid enhancer-binding factor 1) induces transcription of hsa-miR-182* [TransmiR; PMID 24335145]
19. MYCN (N-myc proto-oncogene protein) represses transcription of hsa-miR-182* [TransmiR; PMID 23625969]
20. MYOD1 (Myoblast determination protein 1) induces transcription of hsa-miR-182* [TransmiR; PMID 26234681]
21. SP1 (Transcription factor Sp1) induces transcription of hsa-miR-182* [TransmiR; PMID 24519909]
22. SREBF2 (Sterol regulatory element-binding protein 2) induces transcription of hsa-miR-182* [TransmiR; PMID 23823476]
23. STAT5A (Signal transducer and activator of transcription 5A) induces transcription of hsa-miR-182* [TransmiR; PMID 25873390]